A drug

[Properties]
Source: Valeriana fauriei
Component: Cineol, Camphene, alpha-Pinene, beta-Pinene, Limonene, p-Cymene, Borneol, Bornyl acetate, Bornyl isovalerate, Kessanol, Valeranone, Cryptofauronol, Valerianine, Patrinoside, Valerosidate, Bornyl isovalerate, Bornyl acetate, Kanokonol, Kanokoside A, Kanokoside B, Kanokoside C, Kanokoside D, Fauronyl acetate, Kanokonyl acetate, Isovaleric acid, alpha-Kessyl alchol, alpha-Kessyl glycol, alpha-Kessylacetate, Kessoglycol, Kessazulene, Kessane, 8-epi-Kessanol

[Efficacy]
Natural tranquilizer, Sedative

The drug described above: Japanese valerian (JP18)
KEGG drug D06699
Also called: Powdered japanese valerian (JP18); Valerianae radix (TN)

[Classification]
Anatomical Therapeutic Chemical (ATC) classification > N NERVOUS SYSTEM > N05 PSYCHOLEPTICS > N05C HYPNOTICS AND SEDATIVES > N05CM Other hypnotics and sedatives > N05CM09 Valerianae radix
Therapeutic category of drugs in Japan > 5  Crude drugs and Chinese medicine formulations > 51  Crude drugs > 510  Crude drugs > 5100  Crude drugs
Classification of Japanese OTC drugs > Agents for nervous and sensory systems > 04 Sedative hypnotic agents
Risk category of Japanese OTC drugs > Third-class OTC drugs > Crude drugs > Japanese valerian
Crude drugs > Dicot plants: asterids > Valerianaceae (valerian family)
Drugs listed in the Japanese Pharmacopoeia > Crude drugs

[Comment]
Valerianaceae (valerian family) Valerianae radix
Major component: Bornyl isovalerate
Therapeutic category: 5100
ATC code: N05CM09
Product: D06699<JP>

[Cross-references]
PubChem: 47208350
